Felodipine Metabolism Pathway
Source: PathBank, through Pathway Commons. Organism: Homo sapiens.
These relations were computed from reaction records, so a cited paper may support only one of the underlying steps.

Relations between its molecules:
Found in complexes with one another: CACNA1C, CACNA2D2, CACNB1.

Genes (3): CACNA1C, CACNA2D2, CACNB1